# UDP-3-O-acylglucosamine N-acyltransferase (gene LPXD, UniProt Q0BTL2, HMDBP13841)

Organism: Granulibacter bethesdensis CGDNIH1
EC: 2.3.1.191
Specific function: Catalyzes the N-acylation of UDP-3-O-acylglucosamine using 3-hydroxyacyl-ACP as the acyl donor. Is involved in the biosynthesis of lipid A, a phosphorylated glycolipid that anchors the lipopolysaccharide to the outer membrane of the cell.
Domains: Hexapep; (PF00132), LpxD (PF04613)

## Associated metabolites
Lipopolysaccharide

## Pathways
Lipopolysaccharide biosynthesis (map00540); LPS lipid A biosynthesis

## Gene Ontology
Biological process: lipid A biosynthetic process
Molecular function: N-acyltransferase activity

## References
PMID 17827295